Pkm (MGI:MGI:97591)
GO-CAM causal activity model. Organism: Mus musculus.

Annotated activities:
- Pkm acts causally upstream of or within glycolytic process [direct assay: PMID 7295297]
- Pkm has protein binding; input Htt [physical interaction: PMID 17500595]
- Pkm has pyruvate kinase activity; occurs in heart [direct assay: PMID 7295297]
- Pkm has pyruvate kinase activity; occurs in metanephros [direct assay: PMID 7262549, PMID 7295297]
- Pkm has pyruvate kinase activity; occurs in skeletal muscle tissue [direct assay: PMID 7295297]
- Pkm has pyruvate kinase activity; occurs in brain [direct assay: PMID 7295297]
Other statements:
- Pkm (located in cilium (part of sperm)) [direct assay: PMID 16687649]
- Pkm (located in mitochondrion (part of brain)) [high throughput direct assay: PMID 14651853]
- Pkm (located in mitochondrion (part of heart)) [high throughput direct assay: PMID 14651853]
- Pkm (located in mitochondrion (part of liver)) [high throughput direct assay: PMID 14651853]
- Pkm (located in mitochondrion (part of metanephros)) [high throughput direct assay: PMID 14651853]
- Pkm (located in photoreceptor inner segment) [direct assay: PMID 26780311]